proteoglycan
Organism: Homo sapiens
Source: OmniPath, functional category of intercellular communication
Parent category: ligand regulator

Members (1):
TGFBR3